(6R,10R,14E,18E,23R,27R)-2,6,10-octamethyldotriaconta-14,18-diene (cpd23827) in ModelSEED biochemistry

formula C40H78, charge 0, mass 558.0; SMILES C/C(=C\CC/C=C(\C)CCC[C@H](C)CCC[C@H](C)CCCC(C)C)CCC[C@H](C)CCC[C@H](C)CCCC(C)C; InChIKey JBDZFQFIKGPIRH-PQPPKSKMSA-N

Synonyms: (14E,18E)-lycopadiene; lycopadiene

MetaCyc CPD-13313; ChEBI 142539

Formed in:
- NADPH + H+ + 2 Phytyl diphosphate => NADP + 2 PPi + (6R,10R,14E,18E,23R,27R)-2,6,10-octamethyldotriaconta-14,18-diene (rxn40645, EC 2.5.1.ca)
- Donor-H2 + (2E,14E,18E)-lycopatriene <=> Acceptor + (6R,10R,14E,18E,23R,27R)-2,6,10-octamethyldotriaconta-14,18-diene (rxn42606)